Pathway figure: Schematic representation of the effects of glucose on vago-vagal reflex control of the stomach
Paper: Modulation of gastrointestinal vagal neurocircuits by hyperglycemia. Kirsteen N. Browning. Front Neurosci. 2013;7:217. PMC3840437, F2

Caption: Schematic representation of the effects of glucose on vago-vagal reflex control of the stomach. Glucose within the intestine induces the release of serotonin from enteroendocrine (EC) cells (Zhu et al., ; Freeman et al., ). The released 5-HT acts upon 5-HT3 receptors present on the peripheral terminals of vagal afferent neurons to cause their excitation (Hillsley et al., ; Raybould et al., ; Grundy, ); this peripheral signal is relayed centrally via the afferent vagus nerve. Once absorbed into the circulation, glucose is also able to act directly upon vagal afferent neurons within the nodose ganglion. Glucose induces neuronal excitation via actions upon ATP-sensitive potassium channels (KATP channels; Grabauskas et al., ) as well as causing neuronal inhibition via an as yet unidentified mechanism (Grabauskas et al., ). Glucose also rapidly and reversibly traffics 5-HT3 receptors to and from the membrane of gastrointestinal vagal afferent neurons (Babic et al., ). Since circulating platelet-free 5-HT levels increase following ingestion of a meal (Houghton et al., ), this provides a means by which glucose is able to modulate its own “perception” and amplify or prolong vagal afferent signaling. The central terminals of vagal afferent neurons enter the brainstem via the tractus solitarius and terminate on NTS neurons using predominantly glutamate as a neurotransmitter (Andresen and Yang, ; Andresen and Kunze, ). Glucose is also able to modulate the release of glutamate from the central terminals of vagal afferents by actions that involve 5-HT3 receptors (Wan and Browning, ,). Glucose can also activate NTS neurons via actions on KATP channels and increase synaptic transmission to gastric-projecting DMV neurons (Adachi et al., , ; Ferreira et al., ). Glucose can also modulate the activity of DMV neurons directly (Trapp et al., ; Karschin et al., ; Balfour et al., ; Balfour and Trapp, ). The result of these central and peripheral actions of glucose is gastric relaxation and delayed gastric emptying (Schvarcz et al., ; Raymer et al., ; Rayner et al., ). The vagal efferent pathway involved in this gastric relaxation and delayed gastric emptying is still controversial. Peripheral actions of glucose appear to involve activation of a non-adrenergic, non-cholinergic pathway (Zhou et al., ) whereas central glucose appears to involve inhibition of the tonically active cholinergic pathway (Ferreira et al., ; Shi et al., , ).
